cerivastatin
Homo sapiens, Comparative Toxicogenomics Database, MeSH C086276

Cerivastatin results in increased activity of protein:
- CASP3, CASP8, CASP9 (PMID 15705602)
- NR1I2, NR1I3 (PMID 15802384)

Cerivastatin results in decreased expression of mRNA:
- CCL2, CXCL8, IL6 (PMID 12117737)

Cerivastatin results in decreased activity of protein:
- ABCB11 (PMID 24014644)

Cerivastatin results in increased secretion of protein:
- BMP2 (PMID 16470222)

Cerivastatin results in increased expression of mRNA:
- CYP2B6 (PMID 15802384)

Cerivastatin results in increased localization of protein:
- DIABLO (PMID 15705602)

Cerivastatin results in decreased activity of protein alternative form:
- NR1I3 (PMID 21778469)

Cerivastatin results in decreased geranoylation of protein:
- RAP1A (PMID 25578243)

Cerivastatin results in decreased localization of protein:
- RHOA (PMID 15705602)

Interactions in context:
- ABCB1 protein affects the export of cerivastatin (PMID 15901800)
- cerivastatin inhibits the reaction [ABCB11 protein affects the import of Taurocholic Acid] (PMID 15901796)
- cerivastatin inhibits the reaction [ABCB11 protein results in increased transport of Taurocholic Acid] (PMID 24014644)
- ABCC2 protein affects the export of cerivastatin (PMID 15901800)
- ABCG2 protein affects the export of cerivastatin (PMID 15901800)
- geranylgeranyl pyrophosphate inhibits the reaction [cerivastatin results in increased activity of CASP3 protein] (PMID 16470222)
- Mevalonic Acid inhibits the reaction [cerivastatin results in increased activity of CASP3 protein] (PMID 16470222)
- cerivastatin inhibits the reaction [TNF results in increased expression of CCL2 mRNA] (PMID 12117737)
- cerivastatin results in decreased expression of and results in decreased secretion of CCL2 protein (PMID 12117737)
- Mevalonic Acid inhibits the reaction [cerivastatin inhibits the reaction [TNF results in increased expression of CCL2 mRNA]] (PMID 12117737)
- cerivastatin inhibits the reaction [TNF results in increased expression of CXCL8 mRNA] (PMID 12117737)
- cerivastatin results in decreased expression of and results in decreased secretion of CXCL8 protein (PMID 12117737)
- Mevalonic Acid inhibits the reaction [cerivastatin inhibits the reaction [TNF results in increased expression of CXCL8 mRNA]] (PMID 12117737)
- CYP2C8 gene mutant form affects the susceptibility to cerivastatin (PMID 15365880)
- CYP2C8 protein results in increased metabolism of cerivastatin (PMID 12464242, 15365880, 15716363)
- CYP3A4 protein results in increased metabolism of cerivastatin (PMID 15365880)
- cerivastatin inhibits the reaction [F2 protein results in decreased expression of ENTPD1 protein] (PMID 12067895)
- cerivastatin inhibits the reaction [TNF results in increased expression of ICAM1] (PMID 12615677)
- cerivastatin inhibits the reaction [TNF results in increased expression of IL6 mRNA] (PMID 12117737)
- cerivastatin results in decreased expression of and results in decreased secretion of IL6 protein (PMID 12117737)
- Mevalonic Acid inhibits the reaction [cerivastatin inhibits the reaction [TNF results in increased expression of IL6 mRNA]] (PMID 12117737)
- cerivastatin inhibits the reaction [TNF results in increased expression of ITGAL] (PMID 12615677)
- cerivastatin inhibits the reaction [TNF results in increased expression of ITGB2] (PMID 12615677)
- cerivastatin promotes the reaction [Bezafibrate results in increased activity of [PPARA protein binds to RXRA protein]] (PMID 11779144)
- Cholesterol inhibits the reaction [cerivastatin promotes the reaction [Bezafibrate results in increased activity of [PPARA protein binds to RXRA protein]]] (PMID 11779144)
- Farnesol inhibits the reaction [cerivastatin promotes the reaction [Bezafibrate results in increased activity of [PPARA protein binds to RXRA protein]]] (PMID 11779144)
- geranylgeraniol inhibits the reaction [cerivastatin promotes the reaction [Bezafibrate results in increased activity of [PPARA protein binds to RXRA protein]]] (PMID 11779144)
- Mevalonic Acid inhibits the reaction [cerivastatin promotes the reaction [Bezafibrate results in increased activity of [PPARA protein binds to RXRA protein]]] (PMID 11779144)
- SREBF1 protein inhibits the reaction [cerivastatin promotes the reaction [Bezafibrate results in increased activity of [PPARA protein binds to RXRA protein]]] (PMID 11779144)
- Mevalonic Acid inhibits the reaction [cerivastatin results in decreased geranoylation of RAP1A protein] (PMID 25578243)
- cerivastatin results in increased localization of and results in decreased prenylation of RHOA protein (PMID 16470222)
- Rifampin inhibits the reaction [SLCO1B1 protein results in increased uptake of and results in increased susceptibility to cerivastatin] (PMID 23564645)
- SLCO1B1 gene SNP results in decreased transport of cerivastatin (PMID 15970799)
- SLCO1B1 protein results in increased uptake of and results in increased susceptibility to cerivastatin (PMID 23564645)

Effects on cell and tissue processes:
- cerivastatin results in increased apoptotic DNA fragmentation, in Bone and Bones, Cell Line, Tumor (PMID 16470222)
- cerivastatin results in increased apoptotic process, in Granulocyte Precursor Cells, Cell Line, Tumor (PMID 11448925)
- cerivastatin results in increased apoptotic process, in Lymphocytes, Cell Line, Tumor (PMID 11448925)
- cerivastatin results in increased apoptotic process, in Bone and Bones, Cell Line, Tumor (PMID 16470222)
- cerivastatin results in increased apoptotic process, in Jurkat Cells (PMID 15705602)
- cerivastatin results in increased apoptotic process, in B-Lymphocytes, Cell Line, Tumor (PMID 15705602)
- cerivastatin results in increased apoptotic process, in Plasma Cells, Cell Line, Tumor (PMID 15705602)
- geranylgeranyl pyrophosphate inhibits the reaction [cerivastatin results in increased apoptotic process], in Granulocyte Precursor Cells, Cell Line, Tumor (PMID 11448925)
- Mevalonic Acid inhibits the reaction [cerivastatin results in increased apoptotic process], in Granulocyte Precursor Cells, Cell Line, Tumor (PMID 11448925)
- Mevalonic Acid inhibits the reaction [cerivastatin results in increased apoptotic process], in Bone and Bones, Cell Line, Tumor (PMID 16470222)
- cerivastatin results in decreased cell population proliferation, in Bone and Bones, Cell Line, Tumor (PMID 16470222)
- cerivastatin results in decreased cell population proliferation, in Jurkat Cells (PMID 15705602)
- cerivastatin results in decreased cell population proliferation, in B-Lymphocytes, Cell Line, Tumor (PMID 15705602)
- cerivastatin results in decreased cell population proliferation, in Plasma Cells, Cell Line, Tumor (PMID 15705602)
- Doxorubicin promotes the reaction [cerivastatin results in decreased cell population proliferation], in Plasma Cells, Cell Line, Tumor (PMID 15705602)
- farnesyl pyrophosphate inhibits the reaction [cerivastatin results in decreased cell population proliferation], in Plasma Cells, Cell Line, Tumor (PMID 15705602)
- farnesyl pyrophosphate inhibits the reaction [cerivastatin results in decreased cell population proliferation], in B-Lymphocytes, Cell Line, Tumor (PMID 15705602)
- geranylgeranyl pyrophosphate inhibits the reaction [cerivastatin results in decreased cell population proliferation], in Plasma Cells, Cell Line, Tumor (PMID 15705602)
- geranylgeranyl pyrophosphate inhibits the reaction [cerivastatin results in decreased cell population proliferation], in B-Lymphocytes, Cell Line, Tumor (PMID 15705602)
- cerivastatin results in increased positive regulation of cell death, in Liver, Cell Line, Tumor (PMID 25578243)
- cerivastatin results in increased positive regulation of cell death, in Myoblasts, Skeletal, Cell Line, Tumor (PMID 25578243)
- cerivastatin results in decreased positive regulation of protein geranylgeranylation, in Liver, Cell Line, Tumor (PMID 25578243)
- cerivastatin results in decreased positive regulation of protein geranylgeranylation, in Myoblasts, Skeletal, Cell Line, Tumor (PMID 25578243)
- Mevalonic Acid inhibits the reaction [cerivastatin results in decreased positive regulation of protein geranylgeranylation], in Liver, Cell Line, Tumor (PMID 25578243)
- Mevalonic Acid inhibits the reaction [cerivastatin results in decreased positive regulation of protein geranylgeranylation], in Myoblasts, Skeletal, Cell Line, Tumor (PMID 25578243)
- cerivastatin results in decreased regulation of mitochondrial membrane potential, in Plasma Cells, Cell Line, Tumor (PMID 15705602)
- cerivastatin results in decreased regulation of mitochondrial membrane potential, in Jurkat Cells (PMID 15705602)
